An enzyme

Reaction:
(S)-reticuline + O2 = (S)-scoulerine + H2O2

Reactions in KEGG:
(S)-Reticuline + Oxygen <=> (S)-Scoulerine + Hydrogen peroxide (R03831)

Substrates:
(S)-reticuline; O2

Products:
(S)-scoulerine; H2O2

Pathways:
Isoquinoline alkaloid biosynthesis (map00950)
Metabolic pathways (map01100)
Biosynthesis of secondary metabolites (map01110)

Name of this enzyme: reticuline oxidase
EC 1.21.3.3
Class: Oxidoreductases > Catalysing the reaction X-H + Y-H = X-Y > With oxygen as acceptor
Systematic name: (S)-reticuline:oxygen oxidoreductase (methylene-bridge-forming)
Also called: BBE; berberine bridge enzyme; berberine-bridge-forming enzyme; tetrahydroprotoberberine synthase

Comment:
Contains FAD. The enzyme from the plant Eschscholtzia californica binds the cofactor covalently [3]. Acts on (S)-reticuline and related compounds, converting the N-methyl group into the methylene bridge ('berberine bridge') of (S)-tetrahydroprotoberberines. The product of the reaction, (S)-scoulerine, is a precursor of protopine, protoberberine and benzophenanthridine alkaloid biosynthesis in plants.

Orthologs:
reticuline oxidase (BBE1, K00307)

History:
EC 1.21.3.3 created 1989 as EC 1.5.3.9, transferred 2002 to EC 1.21.3.3

References:
Steffens P et al. The berberine bridge forming enzyme in tetrahydroprotoberberine biosynthesis. Tetrahedron Lett 25:951-952 (1984)
Dittrich H and Kutchan TM. Molecular cloning, expression, and induction of berberine bridge enzyme, an enzyme essential to the formation of benzophenanthridine alkaloids in the response of plants to pathogenic attack. Proc Natl Acad Sci U S A 88:9969-73 (1991) PMID:1946465
Kutchan TM and Dittrich H. Characterization and mechanism of the berberine bridge enzyme, a covalently flavinylated oxidase of benzophenanthridine alkaloid biosynthesis in plants. J Biol Chem 270:24475-81 (1995) PMID:7592663
